EC 2.7.7.65: diguanylate cyclase (BRENDA) (part 4 of 6)

Protein in Komagataeibacter xylinus: studied in [Ausmees 2001, Ohana 1998a, Ohana 1998b]; isoforms Cdg1, Cdg2, Cdg3. Cdg1 contributes 80% of cellular enzymic activites, Cdg2 and Cdg3 contribute 15 and 5%, resp. [Tal 1998]; dgc1 (O87374) (DGC1) [Dahlstrom 2017]; dgc1 (O87374) (Gluconoacetobacter xylinus or Acetobacter xylinum) [Cho 2020]
Natural substrates and products in Komagataeibacter xylinus: 2 GTP -> 2 diphosphate + cyclic di-3',5'-guanylate [Dahlstrom 2017, Cho 2020]
Substrates and products in Komagataeibacter xylinus: GTP -> cyclic di-3',5'-guanylate + diphosphate [Ausmees 2001]; analysis of the DGC specificity, overview [Dahlstrom 2017]; 2 GTP -> 2 diphosphate + cyclic di-3',5'-guanylate (the enzyme uses its GGDEF domain for catalysis. The GGDEF signature domain forms part of the active site A-site where GTP is bound (one molecule of GTP substrate per monomer)) [Cho 2020]
Inhibitors (-) in Komagataeibacter xylinus: 3-O-alpha-L-rhamnopyranosyl-(1-2)-beta-D-galactopyranosyl-(1-2)-beta-D-glucuronopyranosyl soyasapogenol B 22-O-alpha-D-glucopyranoside [Ohana 1998a]; D-glucuronopyranosyl soyasapogenol B 22-O-alpha-D-glucopyranoside (isolated from Pisum sativum, specific and highly potent inhibition of enzyme) [Ohana 1998a]; 3-O-alpha-L-rhamnopyranosyl-(1-2)-beta-D-galactopyranosyl-(1-2)-beta-D-glucuronopyranosyl soyasapogenol B 22-O-alpha-D-glucopyranoside (noncompetitive, inhibition is decreased by 50% in presence of 0.02 mM cyclic diguanylate, no inhibition in presence of detergents. Inhibitor affects binding of cyclic diguanylate to enzyme. In situ, inhibitor affects bacterial cellulose synthesis and enzyme activity) [Ohana 1998b]; papulacandin B [Ohana 1998b]; 2',3'-O-[4-(dihydroxyiminio)-2,6-dinitrocyclohexa-2,5-diene-1,1-diyl]guanosine 5'-triphosphate [Cho 2020]; 2'-O-[2-(methylamino)benzoyl]guanosine 5'-(gammaS)triphosphate [Cho 2020]; 2'-O-[2-(methylamino)benzoyl]guanosine 5'-triphosphate [Cho 2020]; 2-hydroxy-5-[(E)-[4-[(pyridin-2-yl)sulfamoyl]phenyl]diazenyl]benzoic acid [Cho 2020]; 3-O-alpha-L-rhamnopyranosyl-(1->2)-beta-D-galactopyranosyl-(1->2)-beta-D-glucuronopyranosyl soyasapogenol B 22-O-alpha-D-glucopyranoside [Cho 2020]; 3-O-alpha-L-rhamnopyronosyl-(1->2)-beta-D-galactopyranosyl-(1->2)-beta-D-gluconopyranosyl soyasapogenol B 22-o-alpha-D-glucopyranoside (potent non-competitive inhibitor in vitro, not membrane-permeable) [Cho 2020]; 4-(2,5-dimethylphenoxy)-N-(4-morpholin-4-ylphenyl)butanamide [Cho 2020]; 4-chloro-3-nitro-N'-[(E)-(2,3,4-trihydroxyphenyl)methylidene]benzene-1-sulfonohydrazide [Cho 2020]; 9-(3-[4-[(2-amino-6-chloro-9H-purin-9-yl)methyl]-1H-1,2,3-triazol-1-yl]propyl)-6-chloro-9H-purin-2-amine [Cho 2020]; cyclic di-3',5'-(2'-fluoroguanylate) [Cho 2020]; cyclic di-3',5'-inosinylic acid [Cho 2020]; ebselen [Cho 2020]; eprosartan [Cho 2020]; screenings for chemicals capable of inhibiting the c-di-GMP synthesis activity of DGCs have been performed in order to inhibit bacterial biofilm formation. 2',3'-O-(2,4,6-trinitrophenyl) (TNP)- and 2'(3')-O-(N-methylanthraniloyl) (MANT)-substituted nucleotides are potent inhibitors of guanylyl and adenylyl cyclases [Cho 2020]; N'-((1E)-(4-ethoxy-3-[(8-oxo-1,5,6,8-tetrahydro-2H-1,5-methanopyrido[1,2-a][1,5]diazocin-3(4H)-yl)methylphenyl)methylene)]-3,4,5-trihydroxybenzohydrazide (LP3134) [Cho 2020]; N'-[(E)-(3,4-dihydroxyphenyl)methylidene]-4-methyl-3-nitrobenzene-1-sulfonohydrazide [Cho 2020]
Inhibitors (-) in Komagataeibacter xylinus: N-(4-anilinophenyl)benzamide [Cho 2020]; [2- oxo-2-(2-oxopyrrolidin-1-yl)ethyl] 1,3-benzothiazole-6-carboxylate [Cho 2020]
Ki in Komagataeibacter xylinus: 0.005 mM for 3-O-alpha-L-rhamnopyranosyl-(1-2)-beta-D-galactopyranosyl-(1-2)-beta-D-glucuronopyranosyl soyasapogenol B 22-O-alpha-D-glucopyranoside (pH 7.5, 30°C) [Ohana 1998b]; 0.07 mM for papulacandin B (pH 7.5, 30°C) [Ohana 1998b]
IC50 in Komagataeibacter xylinus: 0.005 mM for 3-O-alpha-L-rhamnopyronosyl-(1->2)-beta-D-galactopyranosyl-(1->2)-beta-D-gluconopyranosyl soyasapogenol B 22-o-alpha-D-glucopyranoside (pH and temperature not specified in the publication) [Cho 2020]
Function in Komagataeibacter xylinus: metabolism (cyclic diguanylate (c-di-GMP) is a near universal signaling molecule produced by diguanylate cyclases that can direct a variety of bacterial behaviors. Effectors, e.g. LapD, can sense the c-di-GMP signal from a specific DGC. Relationship between DGC-effector contact and catalysis. Dynamics of a signaling complex, distinguishing interaction versus signaling, and relationship between local and global signaling, overview. Modeling) [Dahlstrom 2017]; DGCs operate as dimers, using their GGDEF domains to produce c-di-GMP. In addition to GGDEF, active cyclases have also been found that make use of GGEEF, AGDEF, and GGDEM motifs [Dahlstrom 2017]; malfunction (enzyme inhibition by inhibitors causes inhibition of biofilm formation of the organism) [Cho 2020]; physiological function (the primary signaling molecule promoting bacterial biofilm formation is the universal second messenger cyclic di-GMP. This dinucleotide predominantly controls the gene expression of motility, adhesins, and capsule production to coordinate biofilm formation. Cyclic di-GMP is synthesized by diguanylate cyclases (DGCs) that have a GGDEF domain and is degraded by phosphodiesterases (PDEs) containing either an EAL or an HD-GYP domain) [Cho 2020]
Localisation in Komagataeibacter xylinus: membrane (isoform Dgc1 has two possible transmembrane helices and Dgc2 has one) [Tal 1998]
Variants in Komagataeibacter xylinus: disruption of dgc genes markedly reduces in vivo cellulose production in Acetobacter xylinum [Tal 1998]
Subunits in Komagataeibacter xylinus: the GGDEF domain is responsible for the diguanylate cyclase activity [Ausmees 2001]
Cloning in Komagataeibacter xylinus: overexpression activates cellulose synthesis in Rhizobium leguminosum and in Agrobacterium tumefaciens [Ausmees 2001]
Purification in Komagataeibacter xylinus: application of membrane-free extract on GTP-agarose column [Tal 1998]
Names used in Komagataeibacter xylinus: Dgc1 [Ausmees 2001, Dahlstrom 2017, Cho 2020]; DGC [Tal 1998, Dahlstrom 2017, Cho 2020]

Protein in Thermotoga maritima: TM_1788 (Q9X2A8) [Rao 2009, Deepthi 2014]; studied in [Korovashkina 2013, Pasunooti 2010]
Natural substrates and products in Thermotoga maritima: GTP -> diphosphate + cyclic di-3',5'-guanylate [Rao 2009]
Substrates and products in Thermotoga maritima: GTP + GTP -> 2 diphosphate + cyclic di-3',5'-guanylate [Rao 2009]; GTP -> cyclic di-3',5'-guanylate + diphosphate [Korovashkina 2013, Pasunooti 2010]
Metals and ions in Thermotoga maritima: Mg2+ [Rao 2009]; Mg2+ (Mg2+ required, optimal activity at 2.5 mM MgCl2) [Korovashkina 2013]; NaCl (optimal activity at 300-500 mM NaCl) [Korovashkina 2013]
Inhibitors (-) in Thermotoga maritima: cyclic di-GMP (binding at the inhibitory site mediates dimer formation and inactivation) [Deepthi 2014]
kcat in Thermotoga maritima: 0.0433 s-1 for GTP (R158A mutant) [Rao 2009]
Specific activity in Thermotoga maritima: 151 µmol/min/mg (pH 10, 60°C, mutant R158A) [Korovashkina 2013]
Variants in Thermotoga maritima: R158A (mutation of a key residue in the putative regulatory I-site, product inhibition is substantially alleviated) [Rao 2009]; R158A (mutant shows increased enzymatic activity compared to wild-type, mutant shows 4fold lower expression level compared to wild-type which might be due to higher enzymatic activity of mutant R158A and its increased toxicity for cells) [Korovashkina 2013]; D177A (mutation in salt bridge, decrease in melting temperature by 12.3 degrees) [Deepthi 2014]; E196A (mutation in salt bridge, decrease in melting temperature by 4.2 degrees) [Deepthi 2014]; R158A (mutation at the inhibitory site, abolishing product inhibition and unproductive dimerization) [Deepthi 2014]; R233A (mutation in salt bridge, decrease in melting temperature by 8.6 degrees) [Deepthi 2014]
Subunits in Thermotoga maritima: dimer (wild-type) [Rao 2009]; monomer (R158A mutant) [Rao 2009]
Molecular weight in Thermotoga maritima: 21000 Da (determined by SDS-PAGE) [Rao 2009]
pH optimum in Thermotoga maritima: 7.5 (R158A mutant) [Rao 2009]; 10 [Korovashkina 2013]
Temperature optimum in Thermotoga maritima: 55 °C (R158A mutant) [Rao 2009]; 60 °C [Korovashkina 2013]; 55 °C (assay at) [Pasunooti 2010]
Thermal stability in Thermotoga maritima: 85.5 °C (melting temperature, wild-type) [Deepthi 2014]
Crystal structure in Thermotoga maritima: structures of an active-like dimeric conformation with both active sites facing each other, of an inactive dimeric conformation, locked by cyclic di-GMP bound at the inhibitory site, and of a single mutant with the R158A mutation at the inhibitory site. A comparison with structurally characterized DGC homologues from mesophiles reveals the presence of a higher number of salt bridges in the hyperthermophile enzyme [Deepthi 2014]
Cloning in Thermotoga maritima: a DNA construct encoding the C-terminus of the TM1788 gene is cloned into the vector pET28b+ for expression in Escherichia col BL21DE3 cells [Rao 2009]; recombinantly expressed in Escherichia coli. Target protein is produced mainly in the form of inclusion bodies. Both native and mutant enzymes are not inhibited by the target product during conversion of 1 mM GTP into c-di-GMP [Korovashkina 2013]; expressed in Escherichia coli as a His-tagged fusion protein [Pasunooti 2010]
Purification in Thermotoga maritima: using Ni2+-nitrilotriacetic acid resin and a gel filtration coumn [Rao 2009]; using Ni-NTA chromatography [Pasunooti 2010]
Application in Thermotoga maritima: synthesis (the thermophilic enzyme is a valuable tool for c-di-GMP synthesis as well as the preparation of c-di-GMP derivatives) [Rao 2009]; biotechnology (immobilization of etDGC in sol-gel, a silica matrix that is known to encapsulate biological macromolecules via non-covalent entrapment, is described. The sol-gel matrix preserves the enzymatic activity of the enzyme, and thus, could be a viable method for DGC protein immobilization and c-di-GMP production) [Pasunooti 2010]
Names used in Thermotoga maritima: DGC [Rao 2009, Korovashkina 2013]; diguanylate cyclase [Rao 2009, Korovashkina 2013, Pasunooti 2010]; tDGC [Rao 2009]; thermophilic diguanylate cyclase domain protein [Rao 2009]; etDGC [Pasunooti 2010]; TM_1788 [Deepthi 2014]

Protein in Pseudomonas syringae: DC3000 [De 2008]; studied in [De 2009]
Natural substrates and products in Pseudomonas syringae: GTP -> diphosphate + cyclic di-3',5'-guanylate [De 2009]
Substrates and products in Pseudomonas syringae: GTP + GTP -> cyclic di-3',5'-guanylate + diphosphate + diphosphate (2 mM Mg2+, 25°C; product: analysis by coupled spectrophotometric assay measuring diphosphate synthesis or by reverse-phase HPLC) [De 2008]
Activators (+) in Pseudomonas syringae: BeF3- [De 2009]; oligomerization-dependent activation of WspR, the stalks are key regulatory elements for the oligomerization, activation, and autoinhibition of WspR [De 2009]
Inhibitors (-) in Pseudomonas syringae: cyclic di-3',5'-guanylate (product inhibition, allosteric, negative feedback, slow intrinsic off-rate of cyclic di-3,5-guanylate from RxxD inhibitory-site motif, inhibitory action depends on tetramer formation and subsequent conformational change in dimeric enzyme from global to elongated shape) [De 2008]; cyclic di-3',5'-guanylate (product inhibition) [De 2009]
KM in Pseudomonas syringae: 0.00597 mM for GTP (WspR full-length, cyclic di-3',5'-guanylate-free) [De 2009]; 0.01296 mM for GTP (WspGCN4-RGGDEF, cyclic di-3',5'-guanylate-free) [De 2009]; 0.01307 mM for GTP (WspGCN4-RGGDEF, cyclic di-3',5'-guanylate-bound) [De 2009]
kcat in Pseudomonas syringae: 4.5 s-1 for GTP (WspR full-length, cyclic di-3',5'-guanylate-free) [De 2009]; 40.56 s-1 for GTP (WspGCN4-RGGDEF, cyclic di-3',5'-guanylate-bound) [De 2009]; 59.05 s-1 for GTP (WspGCN4-RGGDEF, cyclic di-3',5'-guanylate-free) [De 2009]
Specific activity in Pseudomonas syringae: increased activity in presence of phosphodiesterases through hydrolysis of cyclic di-3,5-guanylate thus reduction of product inhibition [De 2008]
Post-translational modification in Pseudomonas syringae: phosphoprotein [De 2009]
Variants in Pseudomonas syringae: WspGCN4-RGGDEF (fusion protein, coiled-coil segment of GCN4 from Saccharomyces cerevisiae, C-terminal diguanylate cyclase domain with the characteristic GGDEF motif and the active site) [De 2009]; WspRD70N (mutant, point mutation at the predicted phosphorylation site in the REC domain) [De 2009]; WspRGGDEF (residues 172-347, C-terminal diguanylate cyclase domain with the characteristic GGDEF motif and the active site) [De 2009]; WspRstalk-GGDEF (residues 140-347, catalytic activity is modulated by the helical stalk motif, C-terminal diguanylate cyclase domain with the characteristic GGDEF motif and the active site) [De 2009]
Subunits in Pseudomonas syringae: dimer (compact structure, globular shape, active state, phosphodiesterase-treated (hydrolysis of bound cyclic di-3,5-guanylate) and nucleotide-free wild-type, coupled gel-filtration/multiangle light scattering) [De 2008]; dimer (elongated shape, product-inhibited state, purified wild-type (cyclic di-3,5-guanylate-bound), coupled gel-filtration/multiangle light scattering) [De 2008]; compact and elongated dimeric conformation correspond to catalytically active and inactive state, respectively [De 2008]; tetramer (transient intermediate state between active, compact dimer and product-inhibited, elongated dimer, induced by high enzyme concentration, nucleotide-depleted wild-type, coupled gel-filtration/multiangle light scattering) [De 2008]; homotetramer [De 2009]
Crystal structure in Pseudomonas syringae: the crystal structure of full-length WspR is determined at 2.8 A resolution, of WspGCN4-RGGDEF at 1.94 A resolution [De 2009]
Cloning in Pseudomonas syringae: from genomic DNA in pET21 for inducible expression with C-terminal hexa-His-tag in Escherichia coli BL21(DE3) [De 2008]; the vectors pET21 and pProExHT are used [De 2009]
Purification in Pseudomonas syringae: from bacterial lysate by metal affinity chromatography and gel-filtration, product cyclic di-3,5-guanylate co-purified with wild-type from bacterial extracts despite dialysis, nucleotide-free wild-type generated by treatment with phosphodiesterase and subsequent metal affinity chromatography and gel-filtration [De 2008]; by Ni-NTA affinity chromatography, furthermore a Superdex 200 and a gel filtration column are used [De 2009]
Names used in Pseudomonas syringae: diguanylate cyclase [De 2008, De 2009]; WspR (locus tag PSPTO__1499) [De 2008]; WspR [De 2009]

Protein in Vibrio cholerae: VC_2370 (Q9KPJ7) [Sambanthamoorthy 2012]; studied in [Biswas 2020a, Biswas 2020b]
Natural substrates and products in Vibrio cholerae: 2 GTP -> 2 diphosphate + cyclic di-3',5'-guanylate [Biswas 2020a, Biswas 2020b]
Substrates and products in Vibrio cholerae: GTP -> cyclic di-3',5'-guanylate + diphosphate [Sambanthamoorthy 2012]
Inhibitors (-) in Vibrio cholerae: 4(R)-1-(benzylsulfonyl)-3-phenoxy-2-propanol [Sambanthamoorthy 2012]; 4(S)-1-(benzylsulfonyl)-3-phenoxy-2-propanol [Sambanthamoorthy 2012]; N-(((2-phenylethyl)amino)carbonothioyl)benzamide (significantly reduces the total concentration of c-di-GMP in Vibrio cholerae) [Sambanthamoorthy 2012]; N-(4-anilinophenyl)benzamide (significantly reduces the total concentration of c-di-GMP in Vibrio cholerae) [Sambanthamoorthy 2012]; N-(4-bromophenyl)-3-phenylpropanamide [Sambanthamoorthy 2012]; N-(4-chlorophenyl)-3-phenylpropanamide [Sambanthamoorthy 2012]; N-(4-methoxyphenyl)-3-phenylpropanamide [Sambanthamoorthy 2012]; N-(4-phenoxyphenyl)-2-thiophenecarboxamide [Sambanthamoorthy 2012]
IC50 in Vibrio cholerae: 0.0009 mM for N-(((2-phenylethyl)amino)carbonothioyl)benzamide (pH 7.5, 20°C) [Sambanthamoorthy 2012]; 0.001 mM for N-(4-anilinophenyl)benzamide (pH 7.5, 20°C) [Sambanthamoorthy 2012]; 0.0029 mM for 4(R)-1-(benzylsulfonyl)-3-phenoxy-2-propanol (pH 7.5, 20°C) [Sambanthamoorthy 2012]; 0.0066 mM for N-(4-chlorophenyl)-3-phenylpropanamide (pH 7.5, 20°C) [Sambanthamoorthy 2012]; 0.0069 mM for N-(4-bromophenyl)-3-phenylpropanamide (pH 7.5, 20°C) [Sambanthamoorthy 2012]; 0.008 mM for N-(4-phenoxyphenyl)-2-thiophenecarboxamide (pH 7.5, 20°C) [Sambanthamoorthy 2012]; 0.0098 mM for N-(4-methoxyphenyl)-3-phenylpropanamide (pH 7.5, 20°C) [Sambanthamoorthy 2012]
Function in Vibrio cholerae: malfunction (overexpression of cdgH results in a high amount of c-di-GMP accumulation in the cell) [Biswas 2020a]; the structure of CdgH is solved and displays the presence of two N-terminal tandem periplasmic substrate-binding (PBPb) domains for signal recognition [Biswas 2020a]; physiological function (diguanylate cyclases in Vibrio cholerae are essential regulators of lifestyle switching, importance of DGCs and their product, cyclic-di-GMP, in the virulence and lifecycle of the bacteria. Biofilm formation in Vibrio cholerae empowers the bacteria to lead a dual lifestyle and enhances its infectivity. While the formation and dispersal of the biofilm involves multiple components, both proteinaceous and non-proteinaceous, the key to the regulatory control lies with the ubiquitous secondary signaling molecule, cyclic-di-GMP (c-di-GMP). Enzyme CdgH has a GGDEF domain along with a sensory PAS domain. It is a diguanylate cyclase. CdgH positively regulats the rugosity of the cel) [Biswas 2020a]; malfunction (the CdgD deletion mutant shows significant alteration in the biofilm formation compared to wild-type. Deletion of cdgD causes an increase in motility) [Biswas 2020b]; physiological function (diguanylate cyclases in Vibrio cholerae are essential regulators of lifestyle switching, importance of DGCs and their product, cyclic-di-GMP, in the virulence and lifecycle of the bacteria. Biofilm formation in Vibrio cholerae empowers the bacteria to lead a dual lifestyle and enhances its infectivity. While the formation and dispersal of the biofilm involves multiple components, both proteinaceous and non-proteinaceous, the key to the regulatory control lies with the ubiquitous secondary signaling molecule, cyclic-di-GMP (c-di-GMP). Enzyme CdgD has a GGDEF domain along with a sensory PAS domain. It is a diguanylate cyclase) [Biswas 2020b]
Variants in Vibrio cholerae: D484E (RXXD allosteric inhibition site of the protein is mutated (VC2370(142)-D484E) because it is shown, using HPLC-MS-MS, that c-di-GMP copurifies with native VC2370. Mutation of this RXXD site prevents c-di-GMP copurification. Also, mutation of the site ensures that c-di-GMP produced during the in vitro reaction is not able to inhibit enzyme activity) [Sambanthamoorthy 2012]
pH optimum in Vibrio cholerae: 7.5 (assay at) [Sambanthamoorthy 2012]
Temperature optimum in Vibrio cholerae: 20 °C (assay at) [Sambanthamoorthy 2012]
Cloning in Vibrio cholerae: residues 142-579 are expressed as a His-tagged fusion protein in Escherichia coli [Sambanthamoorthy 2012]
Names used in Vibrio cholerae: DGC [Sambanthamoorthy 2012, Biswas 2020a, Biswas 2020b]; diguanylate cyclase [Sambanthamoorthy 2012]; VC2370 [Sambanthamoorthy 2012]; CdgH [Biswas 2020a]; CdgD [Biswas 2020b]

Protein in Synechocystis sp. PCC 6803: slr1143 (P73272) [Cho 2020, Angerer 2017]
Natural substrates and products in Synechocystis sp. PCC 6803: 2 GTP -> 2 diphosphate + cyclic di-3',5'-guanylate [Cho 2020, Angerer 2017]
Substrates and products in Synechocystis sp. PCC 6803: 2 GTP -> 2 diphosphate + cyclic di-3',5'-guanylate (the enzyme uses its GGDEF domain for catalysis. The GGDEF signature domain forms part of the active site A-site where GTP is bound (one molecule of GTP substrate per monomer)) [Cho 2020]
Inhibitors (-) in Synechocystis sp. PCC 6803: 2',3'-O-[4-(dihydroxyiminio)-2,6-dinitrocyclohexa-2,5-diene-1,1-diyl]guanosine 5'-triphosphate [Cho 2020]; 2'-O-[2-(methylamino)benzoyl]guanosine 5'-(gammaS)triphosphate [Cho 2020]; 2'-O-[2-(methylamino)benzoyl]guanosine 5'-triphosphate [Cho 2020]; 2-hydroxy-5-[(E)-[4-[(pyridin-2-yl)sulfamoyl]phenyl]diazenyl]benzoic acid [Cho 2020]; 3-O-alpha-L-rhamnopyranosyl-(1->2)-beta-D-galactopyranosyl-(1->2)-beta-D-glucuronopyranosyl soyasapogenol B 22-O-alpha-D-glucopyranoside [Cho 2020]; 4-(2,5-dimethylphenoxy)-N-(4-morpholin-4-ylphenyl)butanamide [Cho 2020]; 4-chloro-3-nitro-N'-[(E)-(2,3,4-trihydroxyphenyl)methylidene]benzene-1-sulfonohydrazide [Cho 2020]; 9-(3-[4-[(2-amino-6-chloro-9H-purin-9-yl)methyl]-1H-1,2,3-triazol-1-yl]propyl)-6-chloro-9H-purin-2-amine [Cho 2020]; cyclic di-3',5'-(2'-fluoroguanylate) [Cho 2020]; cyclic di-3',5'-inosinylic acid [Cho 2020]; cyclo-di-GMP [Cho 2020]; cyclo-di-inosinylic acid [Cho 2020]; ebselen [Cho 2020]; eprosartan [Cho 2020]; screenings for chemicals capable of inhibiting the c-di-GMP synthesis activity of DGCs have been performed in order to inhibit bacterial biofilm formation. 2',3'-O-(2,4,6-trinitrophenyl) (TNP)- and 2'(3')-O-(N-methylanthraniloyl) (MANT)-substituted nucleotides are potent inhibitors of guanylyl and adenylyl cyclases [Cho 2020]; N'-((1E)-(4-ethoxy-3-[(8-oxo-1,5,6,8-tetrahydro-2H-1,5-methanopyrido[1,2-a][1,5]diazocin-3(4H)-yl)methylphenyl)methylene)]-3,4,5-trihydroxybenzohydrazide (LP3134) [Cho 2020]; N'-[(E)-(3,4-dihydroxyphenyl)methylidene]-4-methyl-3-nitrobenzene-1-sulfonohydrazide [Cho 2020]; N-(4-anilinophenyl)benzamide [Cho 2020]; [2- oxo-2-(2-oxopyrrolidin-1-yl)ethyl] 1,3-benzothiazole-6-carboxylate [Cho 2020]
IC50 in Synechocystis sp. PCC 6803: 0.1 mM for cyclic di-3',5'-(2'-fluoroguanylate) (about, pH and temperature not specified in the publication) [Cho 2020]
Function in Synechocystis sp. PCC 6803: malfunction (enzyme inhibition by inhibitors causes inhibition of biofilm formation of the organism) [Cho 2020]; physiological function (the primary signaling molecule promoting bacterial biofilm formation is the universal second messenger cyclic di-GMP. This dinucleotide predominantly controls the gene expression of motility, adhesins, and capsule production to coordinate biofilm formation. Cyclic di-GMP is synthesized by diguanylate cyclases (DGCs) that have a GGDEF domain and is degraded by phosphodiesterases (PDEs) containing either an EAL or an HD-GYP domain) [Cho 2020]; malfunction (mutation of gene slr1143 results in an aberrant phototactic behaviour in red light. DELTAslr1143 and Slr1143 overexpression mutant lines in different light qualities suggesting that motility of Synechocystis cells can be affected by the cellular levels of c-di-GMP, but this appears to not be the exclusive reason for differences in motility) [Angerer 2017]; in blue light, wild-type cells are sessile while DELTAcph2 cells move towards the light source. The product of the gene cph2 is a photosensory protein, Cph2, which consists of six domains with the architecture GAF-GAF-GGDEF-EAL-CBCR-GGDEF (GAF, cGMP phosphodiesterase/adenylyl cylase/FhlA, CBCR, cyanobacteriochrome, GGDEF, degenerate motif). The domains 1 (GAF) and 5 (CBCR) covalently bind phycocyanobilin (PCB) as a chromophore, allowing the absorbance of light in the visible spectrum [Angerer 2017]; physiological function (the second messenger cyclic dimeric guanosine monophosphate (c-di-GMP) is ubiquitous in bacteria. It is synthesized from two molecules of GTP by diguanylate cyclases (DGCs), which possess the c-di-GMP synthesis GGDEF domain. In the unicellular cyanobacterium Synechocystis sp. PCC 6803 (Synechocystis) c-di-GMP influences the decision between motility and sessility. The photoreceptor Cph2 from the cyanobacterium Synechocystis sp. PCC 6803 comprises three domains related to c-di-GMP metabolism: two GGDEF and one EAL domain. It has been shown that the C-terminal GGDEF domain acts as blue-light triggered c-di-GMP producer thereby inhibiting motility of the cells in blue light. Binding of Cph2 and Slr1143 is likely mediated through interaction of Cph2 with the GGDEF domain of Slr1143, the interaction is not stoichiometric. Analysis of protein-protein interaction of Slr1143 with Cph2, overview) [Angerer 2017]
Variants in Synechocystis sp. PCC 6803: generation of knockout DELTAslr1143 mutants of Cph2. Whereas wild-type cells are non-motile under high-intensity red light of 640 nm, the mutant DELTAslr1143 displays positive phototaxis. This phenotype can be complemented by overexpression of full-length Slr1143, which also results in an increased cellular c-di-GMP concentration. However, the non-motile phenotype of wild-type cells under high-intensity red light appears not to be due to an elevated cellular c-di-GMP content [Angerer 2017]
Names used in Synechocystis sp. PCC 6803: DGC [Cho 2020]; Slr1143 [Cho 2020, Angerer 2017]

Protein in Pseudomonas putida: KT2440 [De 2008]; PP_3711 (Q88GL0) [Xiao 2020]
Natural substrates and products in Pseudomonas putida: 2 GTP -> 2 diphosphate + cyclic di-3',5'-guanylate [Xiao 2020]
Substrates and products in Pseudomonas putida: GTP + GTP -> cyclic di-3',5'-guanylate + diphosphate + diphosphate (2 mM Mg2+, 25°C; product: analysis by coupled spectrophotometric assay measuring diphosphate synthesis or by reverse-phase HPLC) [De 2008]; GcsA has no PDE activity [Xiao 2020]
Inhibitors (-) in Pseudomonas putida: cyclic di-3',5'-guanylate (product inhibition, allosteric, negative feedback, slow intrinsic off-rate of cyclic di-3,5-guanylate from RxxD inhibitory-site motif, inhibitory action depends on tetramer formation and subsequent conformational change in dimeric enzyme from global to elongated shape) [De 2008]
Specific activity in Pseudomonas putida: increased activity in presence of phosphodiesterases through hydrolysis of cyclic di-3,5-guanylate thus reduction of product inhibition [De 2008]
Function in Pseudomonas putida: evolution (Pseudomonas putida strain KT2440 has dozens of DGC/PDE-encoding genes in its genome. GcsA homologues are also found in strains of several other Pseudomonas species, including Pseudomonas monteilii strain SB3078, Pseudomonas plecoglossicida strain NyZ12, and Pseudomonas cremoricolorata strain ND07, which share more than 79% amino acid sequence identity with one another, but no GcsA homologues are found in the model organisms Pseudomonas aeruginosa strains PAO1 and PA14, Pseudomonas fluorescens strain Pfl5, and Pseudomonas syringae pv. tomato strain DC3000) [Xiao 2020]; malfunction (mutation in the GGDEF motif (from GGDEF to GGAAF) abolishes the c-di-GMP synthesis ability of GcsA) [Xiao 2020]; physiological function (diguanylate cyclase (DGC) synthesizes the ubiquitous bacterial second messenger c-di-GMP. GcsA has no PDE activity. GcsA modulates the cellular c-di-GMP level at early exponential phase. Crosstalk between c-di-GMP and cAMP in the regulation of the expression of GcsA in Pseudomonas putida. GcsA plays a role in early biofilm formation of Pseudomonas putida and regulates the swimming motility in an FlgZ-dependent manner) [Xiao 2020]; physiological function (GcsA inhibits swimming motility in an FlgZ-dependent manner. The GGDEF domain of GcsA contains all the conserved signature amino acid residues that form the enzyme's active site, as well as other residues required for the diguanylate cyclase activity of the GGDEF domain. GcsA modulates the cellular cyclic di-GMP level at early exponential phase) [Xiao 2020]
Expression in Pseudomonas putida: down-regulated (crosstalk between c-di-GMP and cAMP in the regulation of the expression of GcsA in Pseudomonas putida. In terms of transcriptional regulation, gcsA is cooperatively regulated by c-di-GMP and cAMP via their effectors, FleQ and Crp respectively. The transcription of gcsA is inhibited by cAMP. Crp directly regulated the transcription of gcsA by binding to its promoter. cAMP regulates expression of gcsA via Crp, a catabolite activator protein, that binds to the gcsA promoter DNA) [Xiao 2020]; FleQ indirectly regulated the transcription of gcsA, while Crp directly regulated the transcription of gcsA by binding to its promoter. c-di-GMP and cAMP cooperatively regulate the expression of gcsA [Xiao 2020]; transcription of gcsA is cooperatively regulated by c-di-GMP and cAMP via their effectors, FleQ and Crp respectively [Xiao 2020]; up-regulated (crosstalk between c-di-GMP and cAMP in the regulation of the expression of GcsA in Pseudomonas putida. In terms of transcriptional regulation, gcsA is cooperatively regulated by c-di-GMP and cAMP via their effectors, FleQ and Crp respectively. The transcription of gcsA is promoted by c-di-GMP. FleQ indirectly regulated the transcription of gcsA. di-GMP regulates the expression of gcsA via FleQ, an enhancer binding protein of the NtrC family of transcriptional regulators that binds c-di-GMP) [Xiao 2020]
Variants in Pseudomonas putida: construction of a gcsA-deletion mutant. The deletion and complementation of gcsA shows no obvious influence on the growth rate of the strains in liquid LB broth. The normalized GFP fluorescence in the gcsA-deletion strain and complemented strain shows no significant difference compared to that in the wild-type strain at 24 h after inoculation. The gcsA deletion mutant contains about a 27% lower amount of c-di-GMP, and the gcsA-complemented strain contains about a 30% higher amount of c-di-GMP compared to the wild-type strain at the 5 h time point. Comparison of swimming motility, biofilm formation, and surface morphology of the gcsA mutant and complemented strain, overview [Xiao 2020]; mutation in the GGDEF motif from GGDEF to GGAAF abolishes the cyclic diguanylate synthesis ability of GcsA [Xiao 2020]
Subunits in Pseudomonas putida: dimer (compact structure, globular shape, active state, phosphodiesterase-treated (hydrolysis of bound cyclic di-3,5-guanylate) and nucleotide-free wild-type, coupled gel-filtration/multiangle light scattering) [De 2008]; dimer (elongated shape, product-inhibited state, purified wild-type (cyclic di-3,5-guanylate-bound), coupled gel-filtration/multiangle light scattering) [De 2008]; compact and elongated dimeric conformation correspond to catalytically active and inactive state, respectively [De 2008]; tetramer (transient intermediate state between active, compact dimer and product-inhibited, elongated dimer, induced by high enzyme concentration, nucleotide-depleted wild-type, coupled gel-filtration/multiangle light scattering) [De 2008]; enzyme GcsA consists of two per-ARNT-sim (PAS) domains, followed by a canonical conserved central sequence pattern (GGDEF) domain and a truncated EAL domain [Xiao 2020]
Temperature optimum in Pseudomonas putida: 28 °C (assay at) [Xiao 2020]
Cloning in Pseudomonas putida: from genomic DNA in pET21 for inducible expression with C-terminal hexa-His-tag in Escherichia coli BL21(DE3) [De 2008]; Pseudomonas putida has dozens of DGC/PDE-encoding genes in its genome, identification of the transcription start point of gcsA, cloning of the promoter of gcsA [Xiao 2020]
Purification in Pseudomonas putida: from bacterial lysate by metal affinity chromatography and gel-filtration, product cyclic di-3,5-guanylate co-purified with wild-type from bacterial extracts despite dialysis, nucleotide-free wild-type generated by treatment with phosphodiesterase and subsequent metal affinity chromatography and gel-filtration [De 2008]
Names used in Pseudomonas putida: diguanylate cyclase [De 2008]; WspR (locus tag PP__1494) [De 2008]; GcsA [Xiao 2020]; PP_3711 [Xiao 2020]

References:
[Ausmees 2001] Ausmees, N.; Mayer, R.; Weinhouse, H.; Volman, G.; Amikam, D.; Benziman, M.; Lindberg, M. Genetic data indicate that proteins containing the GGDEF domain possess diguanylate cyclase activity (2001), FEMS Microbiol. Lett., 204, 163-167.
[Tal 1998] Tal, R.; Wong, H.C.; Calhoon, R.; Gelfand, D.; Fear, A.L.; Volman, G.; Mayer, R.; Ross, P.; Amikam, D.; Weinhouse, H.; Cohen, A.; Sapir, S.; Ohana, P.; Benziman, M. Three cdg operons control cellular turnover of cyclic di-GMP in Acetobacter xylinum: genetic organization and occurrence of conserved domains in isoenzymes (1998), J. Bacteriol., 180, 4416-4425.
[Ohana 1998a] Ohana, P.; Delmer, D.P.; Carlson, R.W.; Glushka, J.; Azadi, P.; Bacic, T.; Benziman, M. Identification of a novel triterpenoid saponin from Pisum sativum as a specific inhibitor of the diguanylate cyclase of Acetobacter xylinum (1998), Plant Cell Physiol., 39, 144-152.
[Ohana 1998b] Ohana, P.; Delmer, D.P.; Volman, G.; Benziman, M. Glycosylated triterpenoid saponin: a specific inhibitor of diguanylate cyclase from Acetobacter xylinum. Biological activity and distribution (1998), Plant Cell Physiol., 39, 153-159.
[De 2008] De, N.; Pirruccello, M.; Krasteva, P.V.; Bae, N.; Raghavan, R.V.; Sondermann, H. Phosphorylation-independent regulation of the diguanylate cyclase WspR (2008), PLoS Biol., 6, 601-617.
[Rao 2009] Rao, F.; Pasunooti, S.; Ng, Y.; Zhuo, W.; Lim, L.; Liu, A.W.; Liang, Z.X. Enzymatic synthesis of c-di-GMP using a thermophilic diguanylate cyclase (2009), Anal. Biochem., 389, 138-142.
[De 2009] De, N.; Navarro, M.V.; Raghavan, R.V.; Sondermann, H. Determinants for the activation and autoinhibition of the diguanylate cyclase response regulator WspR (2009), J. Mol. Biol., 393, 619-633.
[Sambanthamoorthy 2012] Sambanthamoorthy, K.; Sloup, R.E.; Parashar, V.; Smith, J.M.; Kim, E.E.; Semmelhack, M.F.; Neiditch, M.B.; Waters, C.M. Identification of small molecules that antagonize diguanylate cyclase enzymes to inhibit biofilm formation (2012), Antimicrob. Agents Chemother., 56, 5202-5211.
[Korovashkina 2013] Korovashkina, A.; Rymko, A.; Kvach, S.; Zinchenko, A. Enzymatic synthesis of c-di-GMP using inclusion bodies of Thermotoga maritima full-length diguanylate cyclase (2013), J. Biotechnol., 164, 276-280.
[Pasunooti 2010] Pasunooti, S.; Surya, W.; Tan, S.; Liang, Z. Sol-gel immobilization of a thermophilic diguanylate cyclase for enzymatic production of cyclic-di-GMP (2010), J. Mol. Catal. B, 67, 98-103.
[Deepthi 2014] Deepthi, A.; Liew, C.W.; Liang, Z.X.; Swaminathan, K.; Lescar, J. Structure of a diguanylate cyclase from Thermotoga maritima: insights into activation, feedback inhibition and thermostability (2014), PLoS ONE, 9, e110912.
[Dahlstrom 2017] Dahlstrom, K.M.; O'Toole, G.A. A symphony of cyclases specificity in diguanylate cyclase signaling (2017), Annu. Rev. Microbiol., 71, 179-195 .
[Xiao 2020] Xiao, Y.; Liu, H.; He, M.; Nie, L.; Nie, H.; Chen, W.; Huang, Q. A crosstalk between c-di-GMP and cAMP in regulating transcription of GcsA, a diguanylate cyclase involved in swimming motility in Pseudomonas putida (2020), Environ. Microbiol., 22, 142-157 .
[Biswas 2020a] Biswas, S.; Chouhan, O.; Bandekar, D. Diguanylate cyclases in Vibrio cholerae essential regulators of lifestyle switching (2020), Front. Cell. Infect. Microbiol., 10, 582947 .
[Biswas 2020b] Biswas, S.; Chouhan, O.; Bandekar, D. Diguanylate cyclases in Vibrio cholerae essential regulators of lifestyle switching (2020), Front. Cell. Infect. Microbiol., 10, 582947s .
[Cho 2020] Cho, K.H.; Tryon, R.G.; Kim, J.H. Screening for diguanylate cyclase (DGC) inhibitors mitigating bacterial biofilm formation (2020), Front. Chem., 8, 264 .
[Angerer 2017] Angerer, V.; Schwenk, P.; Wallner, T.; Kaever, V.; Hiltbrunner, A.; Wilde, A. The protein Slr1143 is an active diguanylate cyclase in Synechocystis sp. PCC 6803 and interacts with the photoreceptor Cph2 (2017), Microbiology, 163, 920-930 .